Candidate Homo sapiens genes, from OCR of the figure and alias matching: FOXG1, TLE1, TRPM7, CHAC1, CTNNB1, ZEB1, ID4, STC1

Caption: Other Notch-related tumorigenic aspects in the pathogenesis of Glioblastoma.
Paper: Role of Notch Signaling Pathway in Glioblastoma Pathogenesis. Riccardo Bazzoni, et al. Cancers (Basel). 2019 Mar;11(3):292. PMC6468848, Figure 4
Pathway figure: Other Notch-related tumorigenic aspects in the pathogenesis of Glioblastoma
